enabled by SPS100 Scer
Organism: Saccharomyces cerevisiae S288C
Type: Gene Ontology causal activity model
Gene products: SPS100

Activities:
1. activity of SPS100 [no data found: GO_REF:0000015]
   occurs in: cellular_component [GO_REF:0000015]
   part of: ascospore wall assembly [PMID 3280971]